Deubiquitinating enzyme 13 retards non-alcoholic steatohepatitis via blocking inactive rhomboid protein 2-dependent pathway
The deubiquitinating enzyme 13 retards non-alcoholic steatohepatitis via blocking inactive rhomboid protein 2-dependent pathway. Minxuan Xu, et al. Acta Pharm Sin B. 2023 Mar;13(3):1071-1092. PMC10031279, F8

Schematic illustration of cellular and molecular events underlying hepatocyte USP13–Irhom2 axis-regulated nonalcoholic steatohepatitis (NASH). In response to a continuous metabolic insults, Irhom2 expression is elevated in hepatocytes, and accordingly conjugated with K63-linked polyubiquitination by Ubc13, leading to the hyperactivation of downstream Map3k7-Jnk and NF-κB p65, thus promoting inflammatory response. Forced USP13 activation in hepatocytes directly interact with Irhom2 to remove the K63 ubiquitination of Irhom2, resulting in decrease of Irhom2 stability and abundance, thereby suppressing lipid accumulation-associated hepatosteatosis and inflammation-triggered nonalcoholic steatohepatitis (NASH).

Candidate Homo sapiens genes, from OCR of the figure and alias matching: RHBDF2, MAP3K7, MAPK8, MAPK9, MAPK10, RELA, SYT1, GORASP1, WNK1, UBE2N, USP13, CXCL10, CXCL11, CXCL12, CXCL13, CXCL14, CXCL9, PF4, CXCL1, CXCL2, CXCL3, CXCL5, CXCL6, CXCL8, PPBP
